Oxomalonate (cpd00619) in ModelSEED biochemistry

formula C3O5, charge -2, mass 116.0; SMILES O=C([O-])C(=O)C(=O)[O-]; InChIKey XEEVLJKYYUVTRC-UHFFFAOYSA-L

Synonyms: Ketomalonic acid; Mesoxalic acid; Oxomalonic acid; ketomalonic acid; mesoxalic acid; oxomalonic acid; oxopropanedioate

KEGG C00830; MetaCyc OXOMALONATE; ChEBI 17121

Formed in:
- NAD + Tartronic acid <=> NADH + H+ + Oxomalonate (rxn02126, EC 1.1.1.167)
- Pyruvate + Aminomalonate <=> L-Alanine + Oxomalonate (rxn02127, EC 2.6.1.47)